Pathway: dTMP biosynthesis via salvage pathway
Organism: Psychromonas ingrahamii (strain DSM 17664 / CCUG 51855 / 37)

Class: Pyrimidine metabolism

Sub-pathway: dTMP from thymine
Step 1 of 2: Thymidine phosphorylase, gene deoA (Ping_2865), UniProt A1SYK5, EC 2.4.2.4
  thymidine + phosphate = 2-deoxy-alpha-D-ribose 1-phosphate + thymine [RHEA:16037]
  Function: The enzymes which catalyze the reversible phosphorolysis of pyrimidine nucleosides are involved in the degradation of these compounds and in their utilization as carbon and energy sources, or in the rescue of pyrimidine bases for nucleotide synthesis.
  Evidence for the pathway: by sequence model
